Dephosphorylation of TIM

Organism: Drosophila melanogaster
Source: Reactome R-DME-538898

Spatzle (SPZ) dimer binding leads to Toll (TL) receptor homodimerisation and activation.
References, PMID: 16139204

Part of: Circadian Clock pathway

Steps in order:

Step 1: PP1 binds to phosphorylated TIM
Inputs: Phospho TIM + PP1
Outputs: Phospho TIM:PP1
Compartment: cytosol
The protein phosphatase, PP1, binds to Timeless (TIM). The interaction is probably via the RVXF, PP1-binding motif in TIM. This binding motif appears to be absent in the protein Period (PER). The catalytic unit of PP1 could be either of the 4 isoforms which exist in fly: flapwing (FLW), Protein phosphatase 1 at 13C (PP1-13C), Protein phosphatase 1 at 87B (PP1-87B), Protein phosphatase 1alpha at 96A (PP1alpha-96A).
Where:
  Phospho TIM: with phosphorylated residue
  PP1 = any of FLW, PP1-87B, PP1-13C, PP1alpha-96A
  Phospho TIM:PP1 = complex of Phospho TIM, PP1
References, PMID: 17575052
Follows, from another pathway: Phosphorylated TIM:PER heterodimer dissociate (in Phosphorylation of PER and TIM)
Next: step 2

Step 2: PP1 dephosphorylates phosphorylated TIM
Inputs: Phospho TIM:PP1
Outputs: TIM + PP1 + Pi
Compartment: cytosol
Catalysed by: Phospho TIM:PP1, protein serine/threonine phosphatase activity (active unit: PP1) (EC 3.1.3.16)
The protein phosphatase, PP1, dephosphorylates and stabilises Timeless (TIM) which helps promote the accumulation of Period (PER).
References, PMID: 17575052

Step 3: PP1 binds to phosphorylated TIM in complex with PER
Inputs: Phospho TIM:Phospho (multi-site 2) PER:DCO + PP1
Outputs: PP1:Phospho TIM:Phospho (multi-site 2) PER:DCO
Compartment: cytosol
The protein phosphatase, PP1, binds to Timeless (TIM). The interaction is probably via the RVXF, PP1-binding motif in TIM. This binding motif appears to be absent in the protein Period (PER). The catalytic unit of PP1 could be either of the 4 isoforms which exist in fly: flapwing (FLW), Protein phosphatase 1 at 13C (PP1-13C), Protein phosphatase 1 at 87B (PP1-87B), Protein phosphatase 1alpha at 96A (PP1alpha-96A).
Where:
  Phospho TIM:Phospho (multi-site 2) PER:DCO = complex of Phospho TIM, DCO, Phospho (multi-site 2) PER
  Phospho (multi-site 2) PER: with O-phospho-L-serine at 47, O-phospho-L-serine at 149, O-phospho-L-serine at 151, O-phospho-L-serine at 153
  PP1:Phospho TIM:Phospho (multi-site 2) PER:DCO = complex of Phospho TIM, DCO, PP1, Phospho (multi-site 2) PER
References, PMID: 17575052
Follows, from another pathway: TIM is phosphorylated by CK2 (in Phosphorylation of PER and TIM)
Next: step 4

Step 4: PP1 dephosphorylates phosphorylated TIM in the complex with PER and DCO
Inputs: PP1:Phospho TIM:Phospho (multi-site 2) PER:DCO
Outputs: TIM:Phospho (multi-site 2) PER:DCO + PP1 + Pi
Compartment: cytosol
Catalysed by: PP1:Phospho TIM:Phospho (multi-site 2) PER:DCO, protein serine/threonine phosphatase activity (active unit: PP1) (EC 3.1.3.16)
The protein phosphatase, PP1, dephosphorylates and stabilises Timeless (TIM) which helps promote the accumulation of Period (PER).
Where:
  TIM:Phospho (multi-site 2) PER:DCO = complex of TIM, DCO, Phospho (multi-site 2) PER
References, PMID: 17575052

Participating genes (7): Pp1-13C, Pp1-87B, Pp1alpha-96A, dco, flw, per, tim